Text mining of the figure suggests these Homo sapiens genes: DAGLA, EPHA2, RHO, YAP1, ZDHHC15, KRAS, SOCS5, SOCS6, PHLDA2, FASN, CD36, SLC1A5, PFKFB3, ITGB1, HEXB

Caption: Network of YAP1-mediated reprogramming of glucose, glutamine, and lipid metabolism. YAP1 governs metabolic reprogramming across glucose, glutamine, and lipid pathways through coordinated signaling integration, thereby supporting proliferation, metastasis, and therapeutic resistance and contributing to tumor initiation and progression. In glucose metabolism, hypoxia induces YAP1 dephosphorylation and nuclear translocation, enabling activation of PFKFB3 transcription and enhancement of glycolytic flux. HEXB stabilizes the ITGB1/ILK complex, reducing YAP1 phosphorylation and promoting nuclear accumulation, thereby establishing a positive feedback circuit that induces key glycolytic regulators including GLUT3 and PKM2. Under acute pressure overload, decreased YAP1 phosphorylation promotes formation of a YAP1–TEAD–HIF-1α complex that upregulates GLUT1 expression and further strengthens glycolysis. In glutamine metabolism, oncogenic KRAS mutations suppress SOCS5/6, limiting ubiquitin-dependent degradation of YAP1 and promoting its nuclear localization, which induces transcription of glutamine transporters SLC1A5 and SLC38A2. EphA2 activation of the Rho/ROCK pathway inhibits YAP1 phosphorylation and promotes nuclear translocation, driving expression of SLC1A5 and GLS; SLC1A5 mediates glutamine import, whereas GLS catalyzes conversion of glutamine to glutamate, thereby enhancing uptake and catabolic utilization. In lipid metabolism, palmitic acid increases ZDHHC15 activity, promoting KIBRA palmitoylation and subsequent degradation, which relieves inhibitory phosphorylation of YAP1 and enhances nuclear translocation. The YAP1–TEAD complex induces ZDHHC15 transcription, creating a reinforcing feedback loop that sustains KIBRA degradation, continuously activates YAP1, and upregulates FASN and the fatty acid receptor CD36 to promote metastatic potential. DAGLA catalyzes membrane diacylglycerol hydrolysis to generate 2-AG and free fatty acids; 2-AG inhibits LATS1-mediated phosphorylation of YAP1 while activating PI3K/AKT signaling to promote K63-linked stabilizing polyubiquitination, increasing YAP1 stability and nuclear enrichment. Nuclear YAP1–TEAD subsequently induces PHLDA2 transcription, further elevating FASN and CD36 expression to drive tumor progression. Created by Figdraw
Paper: YAP1 in control: how RNA networks and protein modifications shape its function and therapeutic targetability. Jin Li, et al. Mol Cancer. 2026;25(NA). PMC13169595, F6
Pathway figure: Network of YAP1-mediated reprogramming of glucose, glutamine, and lipid metabolism
